Organism: Homo sapiens
Source: scConnect, family

Members (3):
- SLC6A2, SLC6A3, SLC6A4

Category: Monoamine transporter subfamily